Pathway: tRNA-queuosine biosynthesis
Organism: Escherichia coli (strain K12 / MC4100 / BW2952)

Class: tRNA modification

Member: S-adenosylmethionine:tRNA ribosyltransferase-isomerase, gene queA (BWG_0287), UniProt C4ZTG2, EC 2.4.99.17
  7-aminomethyl-7-carbaguanosine(34) in tRNA + S-adenosyl-L-methionine = epoxyqueuosine(34) in tRNA + adenine + L-methionine + 2 H(+) [RHEA:32155]
  Location: Cytoplasm
  Function: Transfers and isomerizes the ribose moiety from AdoMet to the 7-aminomethyl group of 7-deazaguanine (preQ1-tRNA) to give epoxyqueuosine (oQ-tRNA).
  Evidence for the pathway: by sequence model
Member: NADPH-dependent 7-cyano-7-deazaguanine reductase, gene queF (BWG_2532), UniProt C4ZZU9, EC 1.7.1.13
  7-aminomethyl-7-carbaguanine + 2 NADP(+) = 7-cyano-7-carbaguanine + 2 NADPH + 3 H(+) [RHEA:13409]
  Location: Cytoplasm
  Evidence for the pathway: by sequence model
Member: Queuine tRNA-ribosyltransferase, gene tgt (BWG_0288), UniProt C4ZTG3, EC 2.4.2.29
  7-aminomethyl-7-carbaguanine + guanosine(34) in tRNA = 7-aminomethyl-7-carbaguanosine(34) in tRNA + guanine [RHEA:24104]
  Cofactors: Zn(2+)
  Evidence for the pathway: by sequence model
